(3,4,5-tribromo-1H-pyrrole-2-carbonyl)-[peptidyl-carrier protein] (cpd42720) in ModelSEED biochemistry

Formed in:
- 3 O2 + 3 HBr + 3 FADH2 + (1H-pyrrole-2-carbonyl)-[peptidyl-carrier protein] <=> 6 H2O + 3 FAD + (3,4,5-tribromo-1H-pyrrole-2-carbonyl)-[peptidyl-carrier protein] (rxn54102)
- O2 + HBr + FADH2 + (4,5-dibromo-1H-pyrrole-2-carbonyl)-[peptidyl-carrier protein] <=> 2 H2O + FAD + (3,4,5-tribromo-1H-pyrrole-2-carbonyl)-[peptidyl-carrier protein] (rxn54105)